Bosutinib Inhibition of BCR-ABL
Source: PathBank, through Pathway Commons. Organism: Homo sapiens.
Genes (18): BAD, BCL2L1, CBL, CDKN1B, CRK, CRKL, GAB2, GRB2, JAK2, MDM2, MTOR, MYC, PIK3R1, RPS6KB1, SKP2, SOS1, STAT5A, TP53
Pathway Commons derived these pairs by rule from the database's reactions. Any PMIDs belong to those reactions, and may not test the pair.

Network:
- Found in complexes with one another: CBL, CRK, CRKL, PIK3R1 [PMID 9489702, 9546424, 11071869, 11114738, 11804588].
- Found in complexes with one another: GAB2, GRB2, SOS1 [PMID 8112292, 9489702, 9716598, 11071869, 11377828, 11777939 and 6 more].
- BAD interacts with BCL2L1 [PMID 7834748, 8929531, 9305851, 9388232, 9389483, 9824152 and 38 more].
- CBL interacts with GAB2; GRB2 [PMID 7537740, 7544353, 7592693, 7642581, 7791764, 8083187 and 68 more]; SOS1 [PMID 10025673, 35831314].
- CDKN1B interacts with SKP2 [PMID 10559916, 11463388, 11565034, 12042314, 12140288, 12813041 and 29 more].
- CRK interacts with GAB2 [PMID 19380743]; GRB2 [PMID 8662907, 8810325, 10962563, 10970810, 11071869, 19380743]; SOS1 [PMID 8810325, 8943292, 11071869, 17474147, 19380743, 25241761 and 3 more].
- CRKL interacts with GAB2 [PMID 9660791, 10871282, 11334882, 11466412]; GRB2 [PMID 9461587, 10477741]; SOS1 [PMID 8943292, 9162067, 23397142, 26496610, 32203420, 33961781].
- GAB2 interacts with JAK2, STAT5A; PIK3R1 [PMID 9660791, 9885561, 9973481, 10068651, 10849428, 10871282 and 13 more].
- GRB2 interacts with JAK2 [PMID 7500025, 8536716, 8950973, 17474147]; PIK3R1 [PMID 7544353, 7642581, 7737969, 7759531, 7791764, 8621719 and 16 more]; STAT5A.
- JAK2 interacts with MYC, SOS1; STAT5A [PMID 7925280, 9047382, 9575217, 10770492, 34197875].
- MDM2 interacts with TP53 [PMID 1614537, 7686617, 7689721, 7926727, 7935455, 8058315 and 512 more].
- MTOR interacts with RPS6KB1 [PMID 10567431, 10971657, 11914378, 12150925, 12150926, 12604610 and 17 more].
- PIK3R1 interacts with SOS1 [PMID 11071869, 17474147, 25241761, 35831314].
- SOS1 interacts with STAT5A.